Coalpha-[alpha-(adenin-7-yl)]-Cobeta-adenosylcobamide (cpd33274) in ModelSEED biochemistry

formula C68H95CoN21O17P, charge 0, mass 1568.533; SMILES CC1=C2[N+]3=C(C=C4[N+]5=C(C(C)=C6[N]7[C@@H]8[C@H](CC(N)=O)[C@]6(C)CCC(=O)NC[C@@H](C)OP(=O)([O-])O[C@H]6[C@@H](O)[C@H](O[C@@H]6CO)n6c[n+](c9ncnc(N)c96)[Co-3]753([CH2][C@H]3O[C@@H](n5cnc6c(N)ncnc65)[C@H](O)[C@@H]3O)[N+]3=C1[C@@H](CCC(N)=O)[C@](C)(CC(N)=O)[C@]83C)[C@@H](CCC(N)=O)C4(C)C)[C@@H](CCC(N)=O)[C@]2(C)CC(N)=O; InChIKey FPJHYSJJUNINIK-YWTHVLOYSA-L

Synonyms: pseudo-adenosyl cobamide; pseudoAdoCba; pseudocobalamin; pseudocoenzyme B12

MetaCyc CPD-17189

Formed in:
- H2O + Coalpha-[alpha-(adenin-9-yl)]-Cobeta-adenosylcobamide 5'-phosphate <=> Phosphate + Coalpha-[alpha-(adenin-7-yl)]-Cobeta-adenosylcobamide (rxn41787, EC 3.1.3.73)
- Adenosylcobyric acid + (2R)-2-[adenine-3'-phospho]-(1-aminopropane) => H2O + H+ + Coalpha-[alpha-(adenin-7-yl)]-Cobeta-adenosylcobamide (rxn60056)
Consumed in:
- H2O + Coalpha-[alpha-(adenin-7-yl)]-Cobeta-adenosylcobamide <=> Adenosine + Adenosyl cobinamide phosphate (rxn57107)
- H+ + alpha-Ribazole 5'-phosphate + Coalpha-[alpha-(adenin-7-yl)]-Cobeta-adenosylcobamide <=> Adenosine + adenosylcobalamin 5'-phosphate (rxn57177)